Organism: Homo sapiens

Complexes listed under this subunit:
Nucleosome: H2BC17, H4C1, H3-5, H2AC14 [SIGNOR]
Nucleosome: H2AC4, H2BC17, H4C1, H3C15 [SIGNOR]
Nucleosome: H2AZ1, H2BC17, H4C1, H3C15 [SIGNOR]
Nucleosome: H2AB1, H2BC17, H4C1, H3C15 [SIGNOR]
Nucleosome: H2AB2, H2BC17, H4C1, H3C15 [SIGNOR]
Nucleosome: H2AC7, H2BC17, H4C1, H3C15 [SIGNOR]
Nucleosome: H2BC17, H4C1, H3C15, H2AZ2 [SIGNOR]
Nucleosome: H2BC17, H4C1, H3C15, H2AC6 [SIGNOR]
Nucleosome: H2BC17, H4C1, H3C15, H2AC1 [SIGNOR]
Nucleosome: H2AC11, H2BC3, H4C1, H3-3A [SIGNOR]
Nucleosome: H2BC3, H4C1, H3-3A, H2AC20 [SIGNOR]
Nucleosome: H2BC3, H4C1, H3-3A, H2AC18 [SIGNOR]
Nucleosome: H2BC3, H4C1, H3-3A, H2AC25 [SIGNOR]
Nucleosome: H2BC3, H4C1, H3-3A, H2AC21 [SIGNOR]
Nucleosome: H2BC3, H4C1, H3-3A, H2AC12 [SIGNOR]
Nucleosome: H2BC3, H4C1, H3-3A, H2AC14 [SIGNOR]
Nucleosome: H2AC11, H2BC3, H4C1, H3C15 [SIGNOR]
Nucleosome: H2BC3, H4C1, H2AC20, H3C15 [SIGNOR]
Nucleosome: H2BC3, H4C1, H2AC18, H3C15 [SIGNOR]
Nucleosome: H2BC3, H4C1, H3C15, H2AC25 [SIGNOR]
Nucleosome: H2BC3, H4C1, H3C15, H2AC21 [SIGNOR]
Nucleosome: H2BC3, H4C1, H3C15, H2AC12 [SIGNOR]
Nucleosome: H2BC3, H4C1, H3C15, H2AC14 [SIGNOR]
Nucleosome: H2AC4, H3Y1, H2BC12L, H4C1 [SIGNOR]
Nucleosome: H2AZ1, H3Y1, H2BC12L, H4C1 [SIGNOR]
Nucleosome: H2AB1, H3Y1, H2BC12L, H4C1 [SIGNOR]
Nucleosome: H2AB2, H3Y1, H2BC12L, H4C1 [SIGNOR]
Nucleosome: H3Y1, H2AC7, H2BC12L, H4C1 [SIGNOR]
Nucleosome: H3Y1, H2BC12L, H4C1, H2AZ2 [SIGNOR]
Nucleosome: H3Y1, H2BC12L, H4C1, H2AC6 [SIGNOR]
Nucleosome: H3Y1, H2BC12L, H4C1, H2AC1 [SIGNOR]
Nucleosome: H2AC4, H3Y2, H2BC12L, H4C1 [SIGNOR]
Nucleosome: H2AZ1, H3Y2, H2BC12L, H4C1 [SIGNOR]
Nucleosome: H2AB1, H3Y2, H2BC12L, H4C1 [SIGNOR]
Nucleosome: H2AB2, H3Y2, H2BC12L, H4C1 [SIGNOR]
Nucleosome: H3Y2, H2AC7, H2BC12L, H4C1 [SIGNOR]
Nucleosome: H3Y2, H2BC12L, H4C1, H2AZ2 [SIGNOR]
Nucleosome: H3Y2, H2BC12L, H4C1, H2AC6 [SIGNOR]
Nucleosome: H3Y2, H2BC12L, H4C1, H2AC1 [SIGNOR]
Nucleosome: H2AC4, H2BC12L, H4C1, H3C1 [SIGNOR]
Nucleosome: H2AZ1, H2BC12L, H4C1, H3C1 [SIGNOR]
Nucleosome: H2AB1, H2BC12L, H4C1, H3C1 [SIGNOR]
Nucleosome: H2AB2, H2BC12L, H4C1, H3C1 [SIGNOR]
Nucleosome: H2AC7, H2BC12L, H4C1, H3C1 [SIGNOR]
Nucleosome: H2BC12L, H4C1, H3C1, H2AZ2 [SIGNOR]
Nucleosome: H2BC12L, H4C1, H3C1, H2AC6 [SIGNOR]
Nucleosome: H2BC12L, H4C1, H3C1, H2AC1 [SIGNOR]
Nucleosome: H2AX, H2BC12L, H4C1, H3-3A [SIGNOR]
Nucleosome: H2BC12L, H4C1, H3-3A, H2AJ [SIGNOR]
Nucleosome: H2AC4, H2BC12L, H4C1, H3-4 [SIGNOR]
Nucleosome: H2AZ1, H2BC12L, H4C1, H3-4 [SIGNOR]
Nucleosome: H2AB1, H2BC12L, H4C1, H3-4 [SIGNOR]
Nucleosome: H2AB2, H2BC12L, H4C1, H3-4 [SIGNOR]
Nucleosome: H2AC7, H2BC12L, H4C1, H3-4 [SIGNOR]
Nucleosome: H2BC12L, H4C1, H3-4, H2AZ2 [SIGNOR]
Nucleosome: H2BC12L, H4C1, H3-4, H2AC6 [SIGNOR]
Nucleosome: H2BC12L, H4C1, H3-4, H2AC1 [SIGNOR]
Nucleosome: H2AC4, H2BC12L, H4C1, H3-7 [SIGNOR]
Nucleosome: H2AZ1, H2BC12L, H4C1, H3-7 [SIGNOR]
Nucleosome: H2AB1, H2BC12L, H4C1, H3-7 [SIGNOR]
Nucleosome: H2AB2, H2BC12L, H4C1, H3-7 [SIGNOR]
Nucleosome: H2AC7, H2BC12L, H4C1, H3-7 [SIGNOR]
Nucleosome: H2BC12L, H4C1, H3-7, H2AZ2 [SIGNOR]
Nucleosome: H2BC12L, H4C1, H3-7, H2AC6 [SIGNOR]
Nucleosome: H2BC12L, H4C1, H3-7, H2AC1 [SIGNOR]
Nucleosome: H2AC4, H2BC12L, H4C1, H3-5 [SIGNOR]
Nucleosome: H2AZ1, H2BC12L, H4C1, H3-5 [SIGNOR]
Nucleosome: H2AB1, H2BC12L, H4C1, H3-5 [SIGNOR]
Nucleosome: H2AB2, H2BC12L, H4C1, H3-5 [SIGNOR]
Nucleosome: H2AC7, H2BC12L, H4C1, H3-5 [SIGNOR]
Nucleosome: H2BC12L, H4C1, H3-5, H2AZ2 [SIGNOR]
Nucleosome: H2BC12L, H4C1, H3-5, H2AC6 [SIGNOR]
Nucleosome: H2BC12L, H4C1, H3-5, H2AC1 [SIGNOR]
Nucleosome: H2AX, H2BC12L, H4C1, H3C15 [SIGNOR]
Nucleosome: H2BC12L, H4C1, H3C15, H2AJ [SIGNOR]
Nucleosome: H2AC11, H2BC5, H4C1, H3-3A [SIGNOR]
Nucleosome: H2BC5, H4C1, H3-3A, H2AC20 [SIGNOR]
Nucleosome: H2BC5, H4C1, H3-3A, H2AC18 [SIGNOR]
Nucleosome: H2BC5, H4C1, H3-3A, H2AC25 [SIGNOR]
Nucleosome: H2BC5, H4C1, H3-3A, H2AC21 [SIGNOR]
Nucleosome: H2BC5, H4C1, H3-3A, H2AC12 [SIGNOR]
Nucleosome: H2BC5, H4C1, H3-3A, H2AC14 [SIGNOR]
Nucleosome: H2AC11, H2BC5, H4C1, H3C15 [SIGNOR]
Nucleosome: H2BC5, H4C1, H2AC20, H3C15 [SIGNOR]
Nucleosome: H2BC5, H4C1, H2AC18, H3C15 [SIGNOR]
Nucleosome: H2BC5, H4C1, H3C15, H2AC25 [SIGNOR]
Nucleosome: H2BC5, H4C1, H3C15, H2AC21 [SIGNOR]
Nucleosome: H2BC5, H4C1, H3C15, H2AC12 [SIGNOR]
Nucleosome: H2BC5, H4C1, H3C15, H2AC14 [SIGNOR]
Nucleosome: H4C1, H2BC4, H3-3A, H2AC20 [SIGNOR]
Nucleosome: H4C1, H2BC4, H3-3A, H2AC18 [SIGNOR]
Nucleosome: H4C1, H2BC4, H3-3A, H2AC25 [SIGNOR]
Nucleosome: H4C1, H2BC4, H3-3A, H2AC21 [SIGNOR]
Nucleosome: H4C1, H2BC4, H3-3A, H2AC12 [SIGNOR]
Nucleosome: H4C1, H2BC4, H3-3A, H2AC14 [SIGNOR]
Nucleosome: H4C1, H2BC4, H2AC20, H3C15 [SIGNOR]
Nucleosome: H4C1, H2BC4, H2AC18, H3C15 [SIGNOR]
Nucleosome: H4C1, H2BC4, H3C15, H2AC25 [SIGNOR]
Nucleosome: H4C1, H2BC4, H3C15, H2AC21 [SIGNOR]
Nucleosome: H4C1, H2BC4, H3C15, H2AC12 [SIGNOR]
Nucleosome: H4C1, H2BC4, H3C15, H2AC14 [SIGNOR]
Nucleosome: H2AC11, H3Y1, H4C1, H2BC21 [SIGNOR]
Nucleosome: H3Y1, H4C1, H2AC20, H2BC21 [SIGNOR]
Nucleosome: H3Y1, H4C1, H2BC21, H2AC18 [SIGNOR]
Nucleosome: H3Y1, H4C1, H2BC21, H2AC25 [SIGNOR]
Nucleosome: H3Y1, H4C1, H2BC21, H2AC21 [SIGNOR]
Nucleosome: H3Y1, H4C1, H2BC21, H2AC12 [SIGNOR]
Nucleosome: H3Y1, H4C1, H2BC21, H2AC14 [SIGNOR]
Nucleosome: H2AC11, H3Y2, H4C1, H2BC21 [SIGNOR]
Nucleosome: H3Y2, H4C1, H2AC20, H2BC21 [SIGNOR]
Nucleosome: H3Y2, H4C1, H2BC21, H2AC18 [SIGNOR]
Nucleosome: H3Y2, H4C1, H2BC21, H2AC25 [SIGNOR]
Nucleosome: H3Y2, H4C1, H2BC21, H2AC21 [SIGNOR]
Nucleosome: H3Y2, H4C1, H2BC21, H2AC12 [SIGNOR]
Nucleosome: H3Y2, H4C1, H2BC21, H2AC14 [SIGNOR]
Nucleosome: H2AC11, H4C1, H3C1, H2BC21 [SIGNOR]
Nucleosome: H4C1, H3C1, H2BC21, H2AC18 [SIGNOR]
Nucleosome: H4C1, H3C1, H2BC21, H2AC25 [SIGNOR]
Nucleosome: H4C1, H3C1, H2BC21, H2AC21 [SIGNOR]
Nucleosome: H4C1, H3C1, H2BC21, H2AC12 [SIGNOR]
Nucleosome: H4C1, H3C1, H2BC21, H2AC14 [SIGNOR]
Nucleosome: H2AC4, H4C1, H3-3A, H2BC21 [SIGNOR]
Nucleosome: H2AZ1, H4C1, H3-3A, H2BC21 [SIGNOR]
Nucleosome: H2AB1, H4C1, H3-3A, H2BC21 [SIGNOR]
Nucleosome: H2AB2, H4C1, H3-3A, H2BC21 [SIGNOR]
Nucleosome: H2AC7, H4C1, H3-3A, H2BC21 [SIGNOR]
Nucleosome: H4C1, H3-3A, H2BC21, H2AZ2 [SIGNOR]
Nucleosome: H4C1, H3-3A, H2BC21, H2AC6 [SIGNOR]
Nucleosome: H4C1, H3-3A, H2BC21, H2AC1 [SIGNOR]
Nucleosome: H2AC11, H4C1, H3-4, H2BC21 [SIGNOR]
Nucleosome: H4C1, H3-4, H2AC20, H2BC21 [SIGNOR]
Nucleosome: H4C1, H3-4, H2BC21, H2AC18 [SIGNOR]
Nucleosome: H4C1, H3-4, H2BC21, H2AC25 [SIGNOR]
Nucleosome: H4C1, H3-4, H2BC21, H2AC21 [SIGNOR]
Nucleosome: H4C1, H3-4, H2BC21, H2AC12 [SIGNOR]
Nucleosome: H4C1, H3-4, H2BC21, H2AC14 [SIGNOR]
Nucleosome: H2AC11, H4C1, H2BC21, H3-7 [SIGNOR]
Nucleosome: H4C1, H2AC20, H2BC21, H3-7 [SIGNOR]
Nucleosome: H4C1, H2BC21, H3-7, H2AC18 [SIGNOR]
Nucleosome: H4C1, H2BC21, H3-7, H2AC25 [SIGNOR]
Nucleosome: H4C1, H2BC21, H3-7, H2AC21 [SIGNOR]
Nucleosome: H4C1, H2BC21, H3-7, H2AC12 [SIGNOR]
Nucleosome: H4C1, H2BC21, H3-7, H2AC14 [SIGNOR]
Nucleosome: H2AC11, H4C1, H2BC21, H3-5 [SIGNOR]
Nucleosome: H4C1, H2AC20, H2BC21, H3-5 [SIGNOR]
Nucleosome: H4C1, H2BC21, H2AC18, H3-5 [SIGNOR]
Nucleosome: H4C1, H2BC21, H3-5, H2AC25 [SIGNOR]
Nucleosome: H4C1, H2BC21, H3-5, H2AC21 [SIGNOR]
Nucleosome: H4C1, H2BC21, H3-5, H2AC12 [SIGNOR]
Nucleosome: H4C1, H2BC21, H3-5, H2AC14 [SIGNOR]
Nucleosome: H2AC4, H4C1, H2BC21, H3C15 [SIGNOR]
Nucleosome: H2AZ1, H4C1, H2BC21, H3C15 [SIGNOR]
Nucleosome: H2AB1, H4C1, H2BC21, H3C15 [SIGNOR]
Nucleosome: H2AB2, H4C1, H2BC21, H3C15 [SIGNOR]
Nucleosome: H2AC7, H4C1, H2BC21, H3C15 [SIGNOR]
Nucleosome: H4C1, H2BC21, H3C15, H2AZ2 [SIGNOR]
Nucleosome: H4C1, H2BC21, H3C15, H2AC6 [SIGNOR]
Nucleosome: H4C1, H2BC21, H3C15, H2AC1 [SIGNOR]
Nucleosome: H2AC11, H3Y1, H4C1, H2BC18 [SIGNOR]
Nucleosome: H3Y1, H4C1, H2AC20, H2BC18 [SIGNOR]
Nucleosome: H3Y1, H4C1, H2BC18, H2AC18 [SIGNOR]
Nucleosome: H3Y1, H4C1, H2BC18, H2AC25 [SIGNOR]
Nucleosome: H3Y1, H4C1, H2BC18, H2AC21 [SIGNOR]
Nucleosome: H3Y1, H4C1, H2BC18, H2AC12 [SIGNOR]
Nucleosome: H3Y1, H4C1, H2BC18, H2AC14 [SIGNOR]
Nucleosome: H2AC11, H3Y2, H4C1, H2BC18 [SIGNOR]
Nucleosome: H3Y2, H4C1, H2AC20, H2BC18 [SIGNOR]
Nucleosome: H3Y2, H4C1, H2BC18, H2AC18 [SIGNOR]
Nucleosome: H3Y2, H4C1, H2BC18, H2AC25 [SIGNOR]
Nucleosome: H3Y2, H4C1, H2BC18, H2AC21 [SIGNOR]
Nucleosome: H3Y2, H4C1, H2BC18, H2AC12 [SIGNOR]
Nucleosome: H3Y2, H4C1, H2BC18, H2AC14 [SIGNOR]
Nucleosome: H2AC11, H4C1, H3C1, H2BC18 [SIGNOR]
Nucleosome: H4C1, H3C1, H2AC20, H2BC18 [SIGNOR]
Nucleosome: H4C1, H3C1, H2BC18, H2AC18 [SIGNOR]
Nucleosome: H4C1, H3C1, H2BC18, H2AC25 [SIGNOR]
Nucleosome: H4C1, H3C1, H2BC18, H2AC21 [SIGNOR]
Nucleosome: H4C1, H3C1, H2BC18, H2AC12 [SIGNOR]
Nucleosome: H4C1, H3C1, H2BC18, H2AC14 [SIGNOR]
Nucleosome: H2AC4, H4C1, H3-3A, H2BC18 [SIGNOR]
Nucleosome: H2AZ1, H4C1, H3-3A, H2BC18 [SIGNOR]
Nucleosome: H2AB1, H4C1, H3-3A, H2BC18 [SIGNOR]
Nucleosome: H2AB2, H4C1, H3-3A, H2BC18 [SIGNOR]
Nucleosome: H2AC7, H4C1, H3-3A, H2BC18 [SIGNOR]
Nucleosome: H4C1, H3-3A, H2BC18, H2AZ2 [SIGNOR]
Nucleosome: H4C1, H3-3A, H2BC18, H2AC6 [SIGNOR]
Nucleosome: H4C1, H3-3A, H2BC18, H2AC1 [SIGNOR]
Nucleosome: H2AC11, H4C1, H3-4, H2BC18 [SIGNOR]
Nucleosome: H4C1, H3-4, H2AC20, H2BC18 [SIGNOR]
Nucleosome: H4C1, H3-4, H2BC18, H2AC18 [SIGNOR]
Nucleosome: H4C1, H3-4, H2BC18, H2AC25 [SIGNOR]
Nucleosome: H4C1, H3-4, H2BC18, H2AC21 [SIGNOR]
Nucleosome: H4C1, H3-4, H2BC18, H2AC12 [SIGNOR]
Nucleosome: H4C1, H3-4, H2BC18, H2AC14 [SIGNOR]
Nucleosome: H2AC11, H4C1, H2BC18, H3-7 [SIGNOR]
Nucleosome: H4C1, H2AC20, H2BC18, H3-7 [SIGNOR]
Nucleosome: H4C1, H2BC18, H3-7, H2AC18 [SIGNOR]
Nucleosome: H4C1, H2BC18, H3-7, H2AC25 [SIGNOR]
Nucleosome: H4C1, H2BC18, H3-7, H2AC21 [SIGNOR]
Nucleosome: H4C1, H2BC18, H3-7, H2AC12 [SIGNOR]
Nucleosome: H4C1, H2BC18, H3-7, H2AC14 [SIGNOR]
Nucleosome: H2AC11, H4C1, H2BC18, H3-5 [SIGNOR]
Nucleosome: H4C1, H2AC20, H2BC18, H3-5 [SIGNOR]
Nucleosome: H4C1, H2BC18, H2AC18, H3-5 [SIGNOR]
Nucleosome: H4C1, H2BC18, H3-5, H2AC25 [SIGNOR]
Nucleosome: H4C1, H2BC18, H3-5, H2AC21 [SIGNOR]
Nucleosome: H4C1, H2BC18, H3-5, H2AC12 [SIGNOR]
Nucleosome: H4C1, H2BC18, H3-5, H2AC14 [SIGNOR]
Nucleosome: H2AC4, H4C1, H2BC18, H3C15 [SIGNOR]
Nucleosome: H2AZ1, H4C1, H2BC18, H3C15 [SIGNOR]
Nucleosome: H2AB1, H4C1, H2BC18, H3C15 [SIGNOR]
Nucleosome: H2AB2, H4C1, H2BC18, H3C15 [SIGNOR]
Nucleosome: H2AC7, H4C1, H2BC18, H3C15 [SIGNOR]
Nucleosome: H4C1, H2BC18, H3C15, H2AZ2 [SIGNOR]
Nucleosome: H4C1, H2BC18, H3C15, H2AC6 [SIGNOR]
Nucleosome: H4C1, H2BC18, H3C15, H2AC1 [SIGNOR]
Nucleosome: H2AC4, H3Y1, H4C1, H2BC20P [SIGNOR]
Nucleosome: H2AZ1, H3Y1, H4C1, H2BC20P [SIGNOR]
Nucleosome: H2AB1, H3Y1, H4C1, H2BC20P [SIGNOR]
Nucleosome: H2AB2, H3Y1, H4C1, H2BC20P [SIGNOR]
Nucleosome: H3Y1, H2AC7, H4C1, H2BC20P [SIGNOR]
Nucleosome: H3Y1, H4C1, H2BC20P, H2AZ2 [SIGNOR]
Nucleosome: H3Y1, H4C1, H2BC20P, H2AC6 [SIGNOR]
Nucleosome: H3Y1, H4C1, H2BC20P, H2AC1 [SIGNOR]
Nucleosome: H2AC4, H3Y2, H4C1, H2BC20P [SIGNOR]
Nucleosome: H2AZ1, H3Y2, H4C1, H2BC20P [SIGNOR]
Nucleosome: H2AB1, H3Y2, H4C1, H2BC20P [SIGNOR]
Nucleosome: H2AB2, H3Y2, H4C1, H2BC20P [SIGNOR]
Nucleosome: H3Y2, H2AC7, H4C1, H2BC20P [SIGNOR]
Nucleosome: H3Y2, H4C1, H2BC20P, H2AZ2 [SIGNOR]
Nucleosome: H3Y2, H4C1, H2BC20P, H2AC6 [SIGNOR]
Nucleosome: H3Y2, H4C1, H2BC20P, H2AC1 [SIGNOR]
Nucleosome: H2AC4, H4C1, H3C1, H2BC20P [SIGNOR]
Nucleosome: H2AZ1, H4C1, H3C1, H2BC20P [SIGNOR]
Nucleosome: H2AB1, H4C1, H3C1, H2BC20P [SIGNOR]
Nucleosome: H2AB2, H4C1, H3C1, H2BC20P [SIGNOR]
Nucleosome: H2AC7, H4C1, H3C1, H2BC20P [SIGNOR]
Nucleosome: H4C1, H3C1, H2BC20P, H2AZ2 [SIGNOR]
Nucleosome: H4C1, H3C1, H2BC20P, H2AC6 [SIGNOR]
Nucleosome: H4C1, H3C1, H2BC20P, H2AC1 [SIGNOR]
Nucleosome: H2AX, H4C1, H3-3A, H2BC20P [SIGNOR]
Nucleosome: H4C1, H3-3A, H2BC20P, H2AJ [SIGNOR]
Nucleosome: H2AC4, H4C1, H3-4, H2BC20P [SIGNOR]
Nucleosome: H2AZ1, H4C1, H3-4, H2BC20P [SIGNOR]
Nucleosome: H2AB1, H4C1, H3-4, H2BC20P [SIGNOR]
Nucleosome: H2AB2, H4C1, H3-4, H2BC20P [SIGNOR]
Nucleosome: H2AC7, H4C1, H3-4, H2BC20P [SIGNOR]
Nucleosome: H4C1, H3-4, H2BC20P, H2AZ2 [SIGNOR]
Nucleosome: H4C1, H3-4, H2BC20P, H2AC6 [SIGNOR]
Nucleosome: H4C1, H3-4, H2BC20P, H2AC1 [SIGNOR]
Nucleosome: H2AC4, H4C1, H3-7, H2BC20P [SIGNOR]
Nucleosome: H2AZ1, H4C1, H3-7, H2BC20P [SIGNOR]
Nucleosome: H2AB1, H4C1, H3-7, H2BC20P [SIGNOR]
Nucleosome: H2AB2, H4C1, H3-7, H2BC20P [SIGNOR]
Nucleosome: H2AC7, H4C1, H3-7, H2BC20P [SIGNOR]
Nucleosome: H4C1, H3-7, H2BC20P, H2AZ2 [SIGNOR]
Nucleosome: H4C1, H3-7, H2BC20P, H2AC6 [SIGNOR]
Nucleosome: H4C1, H3-7, H2BC20P, H2AC1 [SIGNOR]
Nucleosome: H2AC4, H4C1, H2BC20P, H3-5 [SIGNOR]
Nucleosome: H2AZ1, H4C1, H2BC20P, H3-5 [SIGNOR]
Nucleosome: H2AB1, H4C1, H2BC20P, H3-5 [SIGNOR]
Nucleosome: H2AB2, H4C1, H2BC20P, H3-5 [SIGNOR]
Nucleosome: H2AC7, H4C1, H2BC20P, H3-5 [SIGNOR]
Nucleosome: H4C1, H2BC20P, H3-5, H2AZ2 [SIGNOR]
Nucleosome: H4C1, H2BC20P, H3-5, H2AC6 [SIGNOR]
Nucleosome: H4C1, H2BC20P, H3-5, H2AC1 [SIGNOR]
Nucleosome: H2AX, H4C1, H2BC20P, H3C15 [SIGNOR]
Nucleosome: H4C1, H2BC20P, H3C15, H2AJ [SIGNOR]
Nucleosome: H2AC11, H4C1, H3-3A, H2BW1 [SIGNOR]
Nucleosome: H4C1, H3-3A, H2AC20, H2BW1 [SIGNOR]
Nucleosome: H4C1, H3-3A, H2AC18, H2BW1 [SIGNOR]
Nucleosome: H4C1, H3-3A, H2AC25, H2BW1 [SIGNOR]
Nucleosome: H4C1, H3-3A, H2BW1, H2AC21 [SIGNOR]
Nucleosome: H4C1, H3-3A, H2BW1, H2AC12 [SIGNOR]
Nucleosome: H4C1, H3-3A, H2BW1, H2AC14 [SIGNOR]
Nucleosome: H2AC11, H4C1, H3C15, H2BW1 [SIGNOR]
Nucleosome: H4C1, H2AC20, H3C15, H2BW1 [SIGNOR]
Nucleosome: H4C1, H2AC18, H3C15, H2BW1 [SIGNOR]
Nucleosome: H4C1, H3C15, H2AC25, H2BW1 [SIGNOR]
Nucleosome: H4C1, H3C15, H2BW1, H2AC21 [SIGNOR]
Nucleosome: H4C1, H3C15, H2BW1, H2AC12 [SIGNOR]
Nucleosome: H4C1, H3C15, H2BW1, H2AC14 [SIGNOR]
Nucleosome: H2AC11, H3Y1, H4C1, H2BC26 [SIGNOR]
Nucleosome: H3Y1, H4C1, H2AC20, H2BC26 [SIGNOR]
Nucleosome: H3Y1, H4C1, H2AC18, H2BC26 [SIGNOR]
Nucleosome: H3Y1, H4C1, H2AC25, H2BC26 [SIGNOR]
Nucleosome: H3Y1, H4C1, H2AC21, H2BC26 [SIGNOR]
Nucleosome: H3Y1, H4C1, H2BC26, H2AC12 [SIGNOR]
Nucleosome: H3Y1, H4C1, H2BC26, H2AC14 [SIGNOR]
Nucleosome: H2AC11, H3Y2, H4C1, H2BC26 [SIGNOR]
Nucleosome: H3Y2, H4C1, H2AC20, H2BC26 [SIGNOR]
Nucleosome: H3Y2, H4C1, H2AC18, H2BC26 [SIGNOR]
Nucleosome: H3Y2, H4C1, H2AC25, H2BC26 [SIGNOR]
Nucleosome: H3Y2, H4C1, H2AC21, H2BC26 [SIGNOR]
Nucleosome: H3Y2, H4C1, H2BC26, H2AC12 [SIGNOR]
Nucleosome: H3Y2, H4C1, H2BC26, H2AC14 [SIGNOR]
Nucleosome: H2AC11, H4C1, H3C1, H2BC26 [SIGNOR]
Nucleosome: H4C1, H3C1, H2AC20, H2BC26 [SIGNOR]
Nucleosome: H4C1, H3C1, H2AC18, H2BC26 [SIGNOR]
Nucleosome: H4C1, H3C1, H2AC25, H2BC26 [SIGNOR]
Nucleosome: H4C1, H3C1, H2AC21, H2BC26 [SIGNOR]
Nucleosome: H4C1, H3C1, H2BC26, H2AC12 [SIGNOR]
Nucleosome: H4C1, H3C1, H2BC26, H2AC14 [SIGNOR]
Nucleosome: H2AC4, H4C1, H3-3A, H2BC26 [SIGNOR]
Nucleosome: H2AZ1, H4C1, H3-3A, H2BC26 [SIGNOR]
Nucleosome: H2AB1, H4C1, H3-3A, H2BC26 [SIGNOR]
Nucleosome: H2AB2, H4C1, H3-3A, H2BC26 [SIGNOR]
Nucleosome: H2AC7, H4C1, H3-3A, H2BC26 [SIGNOR]
Nucleosome: H4C1, H3-3A, H2AZ2, H2BC26 [SIGNOR]
Nucleosome: H4C1, H3-3A, H2BC26, H2AC6 [SIGNOR]
Nucleosome: H4C1, H3-3A, H2BC26, H2AC1 [SIGNOR]
Nucleosome: H2AC11, H4C1, H3-4, H2BC26 [SIGNOR]
Nucleosome: H4C1, H3-4, H2AC20, H2BC26 [SIGNOR]
Nucleosome: H4C1, H3-4, H2AC18, H2BC26 [SIGNOR]
Nucleosome: H4C1, H3-4, H2AC25, H2BC26 [SIGNOR]
Nucleosome: H4C1, H3-4, H2AC21, H2BC26 [SIGNOR]
Nucleosome: H4C1, H3-4, H2BC26, H2AC12 [SIGNOR]
Nucleosome: H4C1, H3-4, H2BC26, H2AC14 [SIGNOR]
Nucleosome: H2AC11, H4C1, H3-7, H2BC26 [SIGNOR]
Nucleosome: H4C1, H2AC20, H3-7, H2BC26 [SIGNOR]
Nucleosome: H4C1, H3-7, H2AC18, H2BC26 [SIGNOR]
Nucleosome: H4C1, H3-7, H2AC25, H2BC26 [SIGNOR]
Nucleosome: H4C1, H3-7, H2AC21, H2BC26 [SIGNOR]
Nucleosome: H4C1, H3-7, H2BC26, H2AC12 [SIGNOR]
Nucleosome: H4C1, H3-7, H2BC26, H2AC14 [SIGNOR]
Nucleosome: H2AC11, H4C1, H3-5, H2BC26 [SIGNOR]
Nucleosome: H4C1, H2AC20, H3-5, H2BC26 [SIGNOR]
Nucleosome: H4C1, H2AC18, H3-5, H2BC26 [SIGNOR]
Nucleosome: H4C1, H3-5, H2AC25, H2BC26 [SIGNOR]
Nucleosome: H4C1, H3-5, H2AC21, H2BC26 [SIGNOR]
Nucleosome: H4C1, H3-5, H2BC26, H2AC12 [SIGNOR]
Nucleosome: H4C1, H3-5, H2BC26, H2AC14 [SIGNOR]
Nucleosome: H2AC4, H4C1, H3C15, H2BC26 [SIGNOR]
Nucleosome: H2AZ1, H4C1, H3C15, H2BC26 [SIGNOR]
Nucleosome: H2AB1, H4C1, H3C15, H2BC26 [SIGNOR]
Nucleosome: H2AB2, H4C1, H3C15, H2BC26 [SIGNOR]
Nucleosome: H2AC7, H4C1, H3C15, H2BC26 [SIGNOR]
Nucleosome: H4C1, H3C15, H2AZ2, H2BC26 [SIGNOR]
Nucleosome: H4C1, H3C15, H2BC26, H2AC6 [SIGNOR]
Nucleosome: H4C1, H3C15, H2BC26, H2AC1 [SIGNOR]
Nucleosome: H2AC11, H4C1, H3-3A, H2BC9 [SIGNOR]
Nucleosome: H4C1, H3-3A, H2AC20, H2BC9 [SIGNOR]
Nucleosome: H4C1, H3-3A, H2AC18, H2BC9 [SIGNOR]
Nucleosome: H4C1, H3-3A, H2AC25, H2BC9 [SIGNOR]
Nucleosome: H4C1, H3-3A, H2AC21, H2BC9 [SIGNOR]
Nucleosome: H4C1, H3-3A, H2BC9, H2AC12 [SIGNOR]
Nucleosome: H4C1, H3-3A, H2BC9, H2AC14 [SIGNOR]
Nucleosome: H2AC11, H4C1, H3C15, H2BC9 [SIGNOR]
Nucleosome: H4C1, H2AC20, H3C15, H2BC9 [SIGNOR]
Nucleosome: H4C1, H2AC18, H3C15, H2BC9 [SIGNOR]
Nucleosome: H4C1, H3C15, H2AC25, H2BC9 [SIGNOR]
Nucleosome: H4C1, H3C15, H2AC21, H2BC9 [SIGNOR]
Nucleosome: H4C1, H3C15, H2BC9, H2AC12 [SIGNOR]
Nucleosome: H4C1, H3C15, H2BC9, H2AC14 [SIGNOR]
Nucleosome: H2AC11, H4C1, H3-3A, H2BC1 [SIGNOR]
Nucleosome: H4C1, H3-3A, H2AC20, H2BC1 [SIGNOR]
Nucleosome: H4C1, H3-3A, H2AC18, H2BC1 [SIGNOR]
Nucleosome: H4C1, H3-3A, H2AC25, H2BC1 [SIGNOR]
Nucleosome: H4C1, H3-3A, H2AC21, H2BC1 [SIGNOR]
Nucleosome: H4C1, H3-3A, H2BC1, H2AC12 [SIGNOR]
Nucleosome: H4C1, H3-3A, H2BC1, H2AC14 [SIGNOR]
Nucleosome: H2AC11, H4C1, H3C15, H2BC1 [SIGNOR]
Nucleosome: H4C1, H2AC20, H3C15, H2BC1 [SIGNOR]
Nucleosome: H4C1, H2AC18, H3C15, H2BC1 [SIGNOR]
Nucleosome: H4C1, H3C15, H2AC25, H2BC1 [SIGNOR]
Nucleosome: H4C1, H3C15, H2AC21, H2BC1 [SIGNOR]
Nucleosome: H4C1, H3C15, H2BC1, H2AC12 [SIGNOR]
Nucleosome: H4C1, H3C15, H2BC1, H2AC14 [SIGNOR]
Nucleosome: H2AC11, H3Y1, H4C1, H2BC15 [SIGNOR]
Nucleosome: H3Y1, H4C1, H2AC20, H2BC15 [SIGNOR]
Nucleosome: H3Y1, H4C1, H2AC18, H2BC15 [SIGNOR]
Nucleosome: H3Y1, H4C1, H2AC25, H2BC15 [SIGNOR]
Nucleosome: H3Y1, H4C1, H2AC21, H2BC15 [SIGNOR]
Nucleosome: H3Y1, H4C1, H2AC12, H2BC15 [SIGNOR]
Nucleosome: H3Y1, H4C1, H2BC15, H2AC14 [SIGNOR]
Nucleosome: H2AC11, H3Y2, H4C1, H2BC15 [SIGNOR]
Nucleosome: H3Y2, H4C1, H2AC20, H2BC15 [SIGNOR]
Nucleosome: H3Y2, H4C1, H2AC18, H2BC15 [SIGNOR]
Nucleosome: H3Y2, H4C1, H2AC25, H2BC15 [SIGNOR]
Nucleosome: H3Y2, H4C1, H2AC21, H2BC15 [SIGNOR]
Nucleosome: H3Y2, H4C1, H2AC12, H2BC15 [SIGNOR]
Nucleosome: H3Y2, H4C1, H2BC15, H2AC14 [SIGNOR]
Nucleosome: H2AC11, H4C1, H3C1, H2BC15 [SIGNOR]
Nucleosome: H4C1, H3C1, H2AC20, H2BC15 [SIGNOR]
Nucleosome: H4C1, H3C1, H2AC18, H2BC15 [SIGNOR]
Nucleosome: H4C1, H3C1, H2AC25, H2BC15 [SIGNOR]
Nucleosome: H4C1, H3C1, H2AC21, H2BC15 [SIGNOR]
Nucleosome: H4C1, H3C1, H2AC12, H2BC15 [SIGNOR]
Nucleosome: H4C1, H3C1, H2BC15, H2AC14 [SIGNOR]
Nucleosome: H2AC4, H4C1, H3-3A, H2BC15 [SIGNOR]
Nucleosome: H2AZ1, H4C1, H3-3A, H2BC15 [SIGNOR]
Nucleosome: H2AB1, H4C1, H3-3A, H2BC15 [SIGNOR]
Nucleosome: H2AB2, H4C1, H3-3A, H2BC15 [SIGNOR]
Nucleosome: H2AC7, H4C1, H3-3A, H2BC15 [SIGNOR]
Nucleosome: H4C1, H3-3A, H2AZ2, H2BC15 [SIGNOR]
Nucleosome: H4C1, H3-3A, H2AC6, H2BC15 [SIGNOR]
Nucleosome: H4C1, H3-3A, H2AC1, H2BC15 [SIGNOR]
Nucleosome: H2AC11, H4C1, H3-4, H2BC15 [SIGNOR]
Nucleosome: H4C1, H3-4, H2AC20, H2BC15 [SIGNOR]
Nucleosome: H4C1, H3-4, H2AC18, H2BC15 [SIGNOR]
Nucleosome: H4C1, H3-4, H2AC25, H2BC15 [SIGNOR]
Nucleosome: H4C1, H3-4, H2AC21, H2BC15 [SIGNOR]
Nucleosome: H4C1, H3-4, H2AC12, H2BC15 [SIGNOR]
Nucleosome: H4C1, H3-4, H2BC15, H2AC14 [SIGNOR]
Nucleosome: H2AC11, H4C1, H3-7, H2BC15 [SIGNOR]
Nucleosome: H4C1, H2AC20, H3-7, H2BC15 [SIGNOR]
Nucleosome: H4C1, H3-7, H2AC18, H2BC15 [SIGNOR]
Nucleosome: H4C1, H3-7, H2AC25, H2BC15 [SIGNOR]
Nucleosome: H4C1, H3-7, H2AC21, H2BC15 [SIGNOR]
Nucleosome: H4C1, H3-7, H2AC12, H2BC15 [SIGNOR]
Nucleosome: H4C1, H3-7, H2BC15, H2AC14 [SIGNOR]
Nucleosome: H2AC11, H4C1, H3-5, H2BC15 [SIGNOR]
Nucleosome: H4C1, H2AC20, H3-5, H2BC15 [SIGNOR]
Nucleosome: H4C1, H2AC18, H3-5, H2BC15 [SIGNOR]
Nucleosome: H4C1, H3-5, H2AC25, H2BC15 [SIGNOR]
Nucleosome: H4C1, H3-5, H2AC21, H2BC15 [SIGNOR]
Nucleosome: H4C1, H3-5, H2AC12, H2BC15 [SIGNOR]
Nucleosome: H4C1, H3-5, H2BC15, H2AC14 [SIGNOR]
Nucleosome: H2AC4, H4C1, H3C15, H2BC15 [SIGNOR]
Nucleosome: H2AZ1, H4C1, H3C15, H2BC15 [SIGNOR]
Nucleosome: H2AB1, H4C1, H3C15, H2BC15 [SIGNOR]
Nucleosome: H2AB2, H4C1, H3C15, H2BC15 [SIGNOR]
Nucleosome: H2AC7, H4C1, H3C15, H2BC15 [SIGNOR]
Nucleosome: H4C1, H3C15, H2AZ2, H2BC15 [SIGNOR]
Nucleosome: H4C1, H3C15, H2AC6, H2BC15 [SIGNOR]
Nucleosome: H4C1, H3C15, H2AC1, H2BC15 [SIGNOR]
Nucleosome: H2AC11, H3Y1, H4C1, H2BC14 [SIGNOR]
Nucleosome: H3Y1, H4C1, H2AC20, H2BC14 [SIGNOR]
Nucleosome: H3Y1, H4C1, H2AC18, H2BC14 [SIGNOR]
Nucleosome: H3Y1, H4C1, H2AC25, H2BC14 [SIGNOR]
Nucleosome: H3Y1, H4C1, H2AC21, H2BC14 [SIGNOR]
Nucleosome: H3Y1, H4C1, H2AC12, H2BC14 [SIGNOR]
Nucleosome: H3Y1, H4C1, H2AC14, H2BC14 [SIGNOR]
Nucleosome: H2AC11, H3Y2, H4C1, H2BC14 [SIGNOR]
Nucleosome: H3Y2, H4C1, H2AC20, H2BC14 [SIGNOR]
Nucleosome: H3Y2, H4C1, H2AC18, H2BC14 [SIGNOR]
Nucleosome: H3Y2, H4C1, H2AC25, H2BC14 [SIGNOR]
Nucleosome: H3Y2, H4C1, H2AC21, H2BC14 [SIGNOR]
Nucleosome: H3Y2, H4C1, H2AC12, H2BC14 [SIGNOR]
Nucleosome: H3Y2, H4C1, H2AC14, H2BC14 [SIGNOR]
Nucleosome: H2AC11, H4C1, H3C1, H2BC14 [SIGNOR]
Nucleosome: H4C1, H3C1, H2AC20, H2BC14 [SIGNOR]
Nucleosome: H4C1, H3C1, H2AC18, H2BC14 [SIGNOR]
Nucleosome: H4C1, H3C1, H2AC25, H2BC14 [SIGNOR]
Nucleosome: H4C1, H3C1, H2AC21, H2BC14 [SIGNOR]
Nucleosome: H4C1, H3C1, H2AC12, H2BC14 [SIGNOR]
Nucleosome: H4C1, H3C1, H2AC14, H2BC14 [SIGNOR]
Nucleosome: H2AC4, H4C1, H3-3A, H2BC14 [SIGNOR]
Nucleosome: H2AZ1, H4C1, H3-3A, H2BC14 [SIGNOR]
Nucleosome: H2AB1, H4C1, H3-3A, H2BC14 [SIGNOR]
Nucleosome: H2AB2, H4C1, H3-3A, H2BC14 [SIGNOR]
Nucleosome: H2AC7, H4C1, H3-3A, H2BC14 [SIGNOR]
Nucleosome: H4C1, H3-3A, H2AZ2, H2BC14 [SIGNOR]
Nucleosome: H4C1, H3-3A, H2AC6, H2BC14 [SIGNOR]
Nucleosome: H4C1, H3-3A, H2AC1, H2BC14 [SIGNOR]
Nucleosome: H2AC11, H4C1, H3-4, H2BC14 [SIGNOR]
Nucleosome: H4C1, H3-4, H2AC20, H2BC14 [SIGNOR]
Nucleosome: H4C1, H3-4, H2AC18, H2BC14 [SIGNOR]
Nucleosome: H4C1, H3-4, H2AC25, H2BC14 [SIGNOR]
Nucleosome: H4C1, H3-4, H2AC21, H2BC14 [SIGNOR]
Nucleosome: H4C1, H3-4, H2AC12, H2BC14 [SIGNOR]
Nucleosome: H4C1, H3-4, H2AC14, H2BC14 [SIGNOR]
Nucleosome: H2AC11, H4C1, H3-7, H2BC14 [SIGNOR]
Nucleosome: H4C1, H2AC20, H3-7, H2BC14 [SIGNOR]
Nucleosome: H4C1, H3-7, H2AC18, H2BC14 [SIGNOR]
Nucleosome: H4C1, H3-7, H2AC25, H2BC14 [SIGNOR]
Nucleosome: H4C1, H3-7, H2AC21, H2BC14 [SIGNOR]
Nucleosome: H4C1, H3-7, H2AC12, H2BC14 [SIGNOR]
Nucleosome: H4C1, H3-7, H2AC14, H2BC14 [SIGNOR]
Nucleosome: H2AC11, H4C1, H3-5, H2BC14 [SIGNOR]
Nucleosome: H4C1, H2AC20, H3-5, H2BC14 [SIGNOR]
Nucleosome: H4C1, H2AC18, H3-5, H2BC14 [SIGNOR]
Nucleosome: H4C1, H3-5, H2AC25, H2BC14 [SIGNOR]
Nucleosome: H4C1, H3-5, H2AC21, H2BC14 [SIGNOR]
Nucleosome: H4C1, H3-5, H2AC12, H2BC14 [SIGNOR]
Nucleosome: H4C1, H3-5, H2AC14, H2BC14 [SIGNOR]
Nucleosome: H2AC4, H4C1, H3C15, H2BC14 [SIGNOR]
Nucleosome: H2AZ1, H4C1, H3C15, H2BC14 [SIGNOR]
Nucleosome: H2AB1, H4C1, H3C15, H2BC14 [SIGNOR]
Nucleosome: H2AB2, H4C1, H3C15, H2BC14 [SIGNOR]
Nucleosome: H2AC7, H4C1, H3C15, H2BC14 [SIGNOR]
Nucleosome: H4C1, H3C15, H2AZ2, H2BC14 [SIGNOR]
Nucleosome: H4C1, H3C15, H2AC6, H2BC14 [SIGNOR]
Nucleosome: H4C1, H3C15, H2AC1, H2BC14 [SIGNOR]
Nucleosome: H2AC11, H3Y1, H4C1, H2BC13 [SIGNOR]
Nucleosome: H3Y1, H4C1, H2AC20, H2BC13 [SIGNOR]
Nucleosome: H3Y1, H4C1, H2AC18, H2BC13 [SIGNOR]
Nucleosome: H3Y1, H4C1, H2AC25, H2BC13 [SIGNOR]
Nucleosome: H3Y1, H4C1, H2AC21, H2BC13 [SIGNOR]
Nucleosome: H3Y1, H4C1, H2AC12, H2BC13 [SIGNOR]
Nucleosome: H3Y1, H4C1, H2AC14, H2BC13 [SIGNOR]
Nucleosome: H2AC11, H3Y2, H4C1, H2BC13 [SIGNOR]
Nucleosome: H3Y2, H4C1, H2AC20, H2BC13 [SIGNOR]
Nucleosome: H3Y2, H4C1, H2AC18, H2BC13 [SIGNOR]
Nucleosome: H3Y2, H4C1, H2AC25, H2BC13 [SIGNOR]
Nucleosome: H3Y2, H4C1, H2AC21, H2BC13 [SIGNOR]
Nucleosome: H3Y2, H4C1, H2AC12, H2BC13 [SIGNOR]
Nucleosome: H3Y2, H4C1, H2AC14, H2BC13 [SIGNOR]
Nucleosome: H2AC11, H4C1, H3C1, H2BC13 [SIGNOR]
Nucleosome: H4C1, H3C1, H2AC20, H2BC13 [SIGNOR]
Nucleosome: H4C1, H3C1, H2AC18, H2BC13 [SIGNOR]
Nucleosome: H4C1, H3C1, H2AC25, H2BC13 [SIGNOR]
Nucleosome: H4C1, H3C1, H2AC21, H2BC13 [SIGNOR]
Nucleosome: H4C1, H3C1, H2AC12, H2BC13 [SIGNOR]
Nucleosome: H4C1, H3C1, H2AC14, H2BC13 [SIGNOR]
Nucleosome: H2AC4, H4C1, H3-3A, H2BC13 [SIGNOR]
Nucleosome: H2AZ1, H4C1, H3-3A, H2BC13 [SIGNOR]
Nucleosome: H2AB1, H4C1, H3-3A, H2BC13 [SIGNOR]
Nucleosome: H2AB2, H4C1, H3-3A, H2BC13 [SIGNOR]
Nucleosome: H2AC7, H4C1, H3-3A, H2BC13 [SIGNOR]
Nucleosome: H4C1, H3-3A, H2AZ2, H2BC13 [SIGNOR]
Nucleosome: H4C1, H3-3A, H2AC6, H2BC13 [SIGNOR]
Nucleosome: H4C1, H3-3A, H2AC1, H2BC13 [SIGNOR]
Nucleosome: H2AC11, H4C1, H3-4, H2BC13 [SIGNOR]
Nucleosome: H4C1, H3-4, H2AC20, H2BC13 [SIGNOR]
Nucleosome: H4C1, H3-4, H2AC18, H2BC13 [SIGNOR]
Nucleosome: H4C1, H3-4, H2AC25, H2BC13 [SIGNOR]
Nucleosome: H4C1, H3-4, H2AC21, H2BC13 [SIGNOR]
Nucleosome: H4C1, H3-4, H2AC12, H2BC13 [SIGNOR]
Nucleosome: H4C1, H3-4, H2AC14, H2BC13 [SIGNOR]
Nucleosome: H2AC11, H4C1, H3-7, H2BC13 [SIGNOR]
Nucleosome: H4C1, H2AC20, H3-7, H2BC13 [SIGNOR]
Nucleosome: H4C1, H3-7, H2AC18, H2BC13 [SIGNOR]
Nucleosome: H4C1, H3-7, H2AC25, H2BC13 [SIGNOR]
Nucleosome: H4C1, H3-7, H2AC21, H2BC13 [SIGNOR]
Nucleosome: H4C1, H3-7, H2AC12, H2BC13 [SIGNOR]
Nucleosome: H4C1, H3-7, H2AC14, H2BC13 [SIGNOR]
Nucleosome: H2AC11, H4C1, H3-5, H2BC13 [SIGNOR]
Nucleosome: H4C1, H2AC20, H3-5, H2BC13 [SIGNOR]
Nucleosome: H4C1, H2AC18, H3-5, H2BC13 [SIGNOR]
Nucleosome: H4C1, H3-5, H2AC25, H2BC13 [SIGNOR]
Nucleosome: H4C1, H3-5, H2AC21, H2BC13 [SIGNOR]
Nucleosome: H4C1, H3-5, H2AC12, H2BC13 [SIGNOR]
Nucleosome: H4C1, H3-5, H2AC14, H2BC13 [SIGNOR]
Nucleosome: H2AC4, H4C1, H3C15, H2BC13 [SIGNOR]
Nucleosome: H2AZ1, H4C1, H3C15, H2BC13 [SIGNOR]
Nucleosome: H2AB1, H4C1, H3C15, H2BC13 [SIGNOR]
Nucleosome: H2AB2, H4C1, H3C15, H2BC13 [SIGNOR]
Nucleosome: H2AC7, H4C1, H3C15, H2BC13 [SIGNOR]
Nucleosome: H4C1, H3C15, H2AZ2, H2BC13 [SIGNOR]
Nucleosome: H4C1, H3C15, H2AC6, H2BC13 [SIGNOR]
Nucleosome: H4C1, H3C15, H2AC1, H2BC13 [SIGNOR]
Nucleosome: H2BC12, H2AC11, H4C1, H3-3A [SIGNOR]
Nucleosome: H2BC12, H4C1, H3-3A, H2AC20 [SIGNOR]
Nucleosome: H2BC12, H4C1, H3-3A, H2AC18 [SIGNOR]
Nucleosome: H2BC12, H4C1, H3-3A, H2AC25 [SIGNOR]
Nucleosome: H2BC12, H4C1, H3-3A, H2AC21 [SIGNOR]
Nucleosome: H2BC12, H4C1, H3-3A, H2AC12 [SIGNOR]
Nucleosome: H2BC12, H4C1, H3-3A, H2AC14 [SIGNOR]
Nucleosome: H2BC12, H2AC11, H4C1, H3C15 [SIGNOR]
Nucleosome: H2BC12, H4C1, H2AC20, H3C15 [SIGNOR]
Nucleosome: H2BC12, H4C1, H2AC18, H3C15 [SIGNOR]
Nucleosome: H2BC12, H4C1, H3C15, H2AC25 [SIGNOR]
Nucleosome: H2BC12, H4C1, H3C15, H2AC21 [SIGNOR]
Nucleosome: H2BC12, H4C1, H3C15, H2AC12 [SIGNOR]
Nucleosome: H2BC12, H4C1, H3C15, H2AC14 [SIGNOR]
Nucleosome: H2BC11, H2AC11, H4C1, H3-3A [SIGNOR]
Nucleosome: H2BC11, H4C1, H3-3A, H2AC20 [SIGNOR]
Nucleosome: H2BC11, H4C1, H3-3A, H2AC18 [SIGNOR]
Nucleosome: H2BC11, H4C1, H3-3A, H2AC25 [SIGNOR]
Nucleosome: H2BC11, H4C1, H3-3A, H2AC21 [SIGNOR]
Nucleosome: H2BC11, H4C1, H3-3A, H2AC12 [SIGNOR]
Nucleosome: H2BC11, H4C1, H3-3A, H2AC14 [SIGNOR]
Nucleosome: H2BC11, H2AC11, H4C1, H3C15 [SIGNOR]
Nucleosome: H2BC11, H4C1, H2AC20, H3C15 [SIGNOR]
Nucleosome: H2BC11, H4C1, H2AC18, H3C15 [SIGNOR]
Nucleosome: H2BC11, H4C1, H3C15, H2AC25 [SIGNOR]
Nucleosome: H2BC11, H4C1, H3C15, H2AC21 [SIGNOR]
Nucleosome: H2BC11, H4C1, H3C15, H2AC12 [SIGNOR]
Nucleosome: H2BC11, H4C1, H3C15, H2AC14 [SIGNOR]
Nucleosome: H2AC11, H2BC17, H4C1, H3-3A [SIGNOR]
Nucleosome: H2BC17, H4C1, H3-3A, H2AC20 [SIGNOR]

Subunit: H4C4 (part 4 of 5)